Sdk2
Organism: Mus musculus
Protein name: Protein sidekick-2

Ligands in cell-cell communication lists:
Fstl5 (Follistatin-related protein 5): listed by LIANA mouse consensus
Lgals3 (Galectin-3): listed by NicheNet v1; predicted